EC 4.2.1.59: 3-hydroxyacyl-[acyl-carrier-protein] dehydratase (part 2 of 2)

- Listeria welshimeri serovar 6b (strain ATCC 35897 / DSM 20650 / CCUG 15529 / CIP 8149 / NCTC 11857 / SLCC 5334 / V8): fabZ (A0ALK8)
- Macrococcoides caseolyticum (strain JCSC5402) (Macrococcus caseolyticus): fabZ (B9E8E3)
- Magnetococcus marinus (strain ATCC BAA-1437 / JCM 17883 / MC-1): fabZ (A0L8R5)
- Mannheimia succiniciproducens (strain KCTC 0769BP / MBEL55E): fabA (Q65TA9), fabZ (Q65VE3)
- Maricaulis maris (strain MCS10) (Caulobacter maris): fabA (Q0AK52)
- Marinobacter nauticus (strain ATCC 700491 / DSM 11845 / VT8) (Marinobacter aquaeolei): fabZ (A1U3P3)
- Marinomonas sp. (strain MWYL1): fabA (A6W357), fabZ (A6VUT3)
- Mesorhizobium japonicum (strain LMG 29417 / CECT 9101 / MAFF 303099) (Mesorhizobium loti (strain MAFF 303099)): fabA (Q98BH8), fabZ (Q98MC5)
- Methylobacillus flagellatus (strain ATCC 51484 / DSM 6875 / VKM B-1610 / KT): fabA (Q1H026), fabZ (Q1H150)
- Methylobacterium nodulans (strain LMG 21967 / CNCM I-2342 / ORS 2060): fabZ (B8INJ5)
- Methylobacterium radiotolerans (strain ATCC 27329 / DSM 1819 / JCM 2831 / NBRC 15690 / NCIMB 10815 / 0-1): fabZ (B1LTP5)
- Methylobacterium sp. (strain 4-46): fabZ (B0UQ04)
- Methylococcus capsulatus (strain ATCC 33009 / NCIMB 11132 / Bath): fabA (Q603C9), fabZ (Q604U1)
- Microcystis aeruginosa (strain NIES-843 / IAM M-2473): fabZ (B0JIT3)
- Monascus ruber (Mold): pigK (A0A1C8AX29)
- Moorella thermoacetica (strain ATCC 39073 / JCM 9320): fabZ (Q2RLY7)
- Mus musculus (Mouse): Fasn (P19096)
- Myxococcus xanthus (strain DK1622): fabZ (Q1D386)
- Natranaerobius thermophilus (strain ATCC BAA-1301 / DSM 18059 / JW/NM-WN-LF): fabZ (B2A8L3)
- Neisseria gonorrhoeae (strain ATCC 700825 / FA 1090): fabZ (Q5F5W5)
- Neisseria gonorrhoeae (strain NCCP11945): fabZ (B4RR12)
- Neisseria meningitidis serogroup A / serotype 4A (strain DSM 15465 / Z2491): fabZ (Q9JX28)
- Neisseria meningitidis serogroup B (strain ATCC BAA-335 / MC58): fabZ (P95378)
- Neisseria meningitidis serogroup C (strain 053442): fabZ (A9M3S9)
- Neisseria meningitidis serogroup C / serotype 2a (strain ATCC 700532 / DSM 15464 / FAM18): fabZ (A1KRL1)
- Nitratidesulfovibrio vulgaris (strain ATCC 29579 / DSM 644 / CCUG 34227 / NCIMB 8303 / VKM B-1760 / Hildenborough) (Desulfovibrio vulgaris): fabZ (P61452)
- Nitratidesulfovibrio vulgaris (strain DP4) (Desulfovibrio vulgaris): fabZ (A1VBV0)
- Nitratidesulfovibrio vulgaris (strain DSM 19637 / Miyazaki F) (Desulfovibrio vulgaris): fabZ (B8DJ60)
- Nitratiruptor sp. (strain SB155-2): fabZ (A6Q2E5)
- Nitrobacter hamburgensis (strain DSM 10229 / NCIMB 13809 / X14): fabA (Q1QS54), fabZ (Q1QMM7)
- Nitrobacter winogradskyi (strain ATCC 25391 / DSM 10237 / CIP 104748 / NCIMB 11846 / Nb-255): fabA (Q3SWN9), fabZ (Q3SRI2)
- Nitrosococcus oceani (strain ATCC 19707 / BCRC 17464 / JCM 30415 / NCIMB 11848 / C-107): fabA (Q3J9C3), fabZ (Q3JCW5)
- Nitrosomonas europaea (strain ATCC 19718 / CIP 103999 / KCTC 2705 / NBRC 14298): fabZ (Q82U05)
- Nitrosomonas eutropha (strain DSM 101675 / C91 / Nm57): fabZ (Q0AEI4)
- Nitrosospira multiformis (strain ATCC 25196 / NCIMB 11849 / C 71): fabZ (Q2YB97)
- Nostoc sp. (strain PCC 7120 / SAG 25.82 / UTEX 2576): fabZ (Q8YUR4)
- Novosphingobium aromaticivorans (strain ATCC 700278 / DSM 12444 / CCUG 56034 / CIP 105152 / NBRC 16084 / F199): fabZ (Q2G8K0)
- Oceanobacillus iheyensis (strain DSM 14371 / CIP 107618 / JCM 11309 / KCTC 3954 / HTE831): fabZ (Q8EMB1)
- Oenococcus oeni (strain ATCC BAA-331 / PSU-1): fabZ (Q04DN4)
- Oleidesulfovibrio alaskensis (strain ATCC BAA-1058 / DSM 17464 / G20) (Desulfovibrio alaskensis): fabZ (Q312H2)
- Paracidovorax citrulli (strain AAC00-1) (Acidovorax citrulli): fabZ (A1TN80)
- Paramagnetospirillum magneticum (strain ATCC 700264 / AMB-1) (Magnetospirillum magneticum): fabZ (Q2W4D4)
- Parasynechococcus marenigrum (strain WH8102): fabZ (Q7U8Q6)
- Parvibaculum lavamentivorans (strain DS-1 / DSM 13023 / NCIMB 13966): fabZ (A7HY08)
- Pasteurella multocida (strain Pm70): fabA (Q9CNE8), fabZ (Q9CJK9)
- Pectobacterium atrosepticum (strain SCRI 1043 / ATCC BAA-672) (Erwinia carotovora subsp. atroseptica): fabA (Q6D6D7), fabZ (Q6D8D2)
- Pectobacterium carotovorum subsp. carotovorum (strain PC1): fabA (C6DKY2)
- Pediococcus pentosaceus (strain ATCC 25745 / CCUG 21536 / LMG 10740 / 183-1w): fabZ (Q03FV9)
- Pelotomaculum thermopropionicum (strain DSM 13744 / JCM 10971 / SI): fabZ (A5CYG8)
- Petrotoga mobilis (strain DSM 10674 / SJ95): fabZ (A9BK14)
- Photobacterium profundum (strain SS9): fabA (Q6LR96), fabZ (Q6LN35)
- Photorhabdus laumondii subsp. laumondii (strain DSM 15139 / CIP 105565 / TT01) (Photorhabdus luminescens subsp. laumondii): fabA (Q7MB46), fabZ (Q7N8N6)
- Picosynechococcus sp. (strain ATCC 27264 / PCC 7002 / PR-6) (Agmenellum quadruplicatum): fabZ (B1XLC7)
- Polaromonas naphthalenivorans (strain CJ2): fabZ (A1VN51)
- Polaromonas sp. (strain JS666 / ATCC BAA-500): fabZ (Q12A42)
- Polynucleobacter asymbioticus (strain DSM 18221 / CIP 109841 / QLW-P1DMWA-1) (Polynucleobacter necessarius subsp. asymbioticus): fabZ (A4SYU0)
- Polynucleobacter necessarius subsp. necessarius (strain STIR1): fabZ (B1XTV4)
- Porphyromonas gingivalis (strain ATCC BAA-308 / W83): lpxC/fabZ (Q7MXT8)
- Prochlorococcus marinus (strain AS9601): fabZ (A2BSQ8)
- Prochlorococcus marinus (strain MIT 9215): fabZ (A8G6E7)
- Prochlorococcus marinus (strain MIT 9301): fabZ (A3PEH0)
- Prochlorococcus marinus (strain MIT 9312): fabZ (Q319F1)
- Prochlorococcus marinus (strain MIT 9313): fabZ (Q7V5X4)
- Prochlorococcus marinus (strain MIT 9515): fabZ (A2BY43)
- Prochlorococcus marinus (strain SARG / CCMP1375 / SS120): fabZ (Q7TV98)
- Prochlorococcus marinus subsp. pastoris (strain CCMP1986 / NIES-2087 / MED4): fabZ (Q7V0D0)
- Proteus mirabilis (strain HI4320): fabA (B4EVD3), fabZ (B4F259)
- Protochlamydia amoebophila (strain UWE25): fabZ (Q6ME73)
- Pseudoalteromonas atlantica (strain T6c / ATCC BAA-1087): fabA (Q15UB1), fabZ (Q15WF2)
- Pseudoalteromonas translucida (strain TAC 125): fabA (Q3IGG9), fabZ (Q3IIY5)
- Pseudomonas aeruginosa (strain ATCC 15692 / DSM 22644 / CIP 104116 / JCM 14847 / LMG 12228 / 1C / PRS 101 / PAO1): fabA (O33877), fabZ (Q9HXY7)
- Pseudomonas aeruginosa (strain LESB58): fabA (B7UVB1), fabZ (B7V7U3)
- Pseudomonas aeruginosa (strain UCBPP-PA14): fabA (Q02K95), fabZ (Q02RB7)
- Pseudomonas entomophila (strain DSM 28517 / CCUG 61470 / CECT 7985 / L48): fabA (Q1I7M6), fabZ (Q1I637)
- Pseudomonas fluorescens (strain ATCC BAA-477 / NRRL B-23932 / Pf-5): fabA (Q4KFX0), fabZ (Q4KHG5)
- Pseudomonas fluorescens (strain Pf0-1): fabA (Q3K8F5), fabZ (Q3KHA1)
- Pseudomonas fluorescens (strain SBW25): fabA (C3K743), fabZ (C3K606)
- Pseudomonas paraeruginosa (strain DSM 24068 / PA7) (Pseudomonas aeruginosa (strain PA7)): fabA (A6V7I3), fabZ (A6V1E3)
- Pseudomonas putida (strain ATCC 47054 / DSM 6125 / CFBP 8728 / NCIMB 11950 / KT2440): fabA (Q88FC4), fabZ (Q88MG9)
- Pseudomonas putida (strain ATCC 700007 / DSM 6899 / JCM 31910 / BCRC 17059 / LMG 24140 / F1): fabA (A5W140), fabZ (A5W839)
- Pseudomonas putida (strain GB-1): fabA (B0KNV6), fabZ (B0KSB0)
- Pseudomonas putida (strain W619): fabA (B1JAU1), fabZ (B1JBP9)
- Pseudomonas savastanoi pv. phaseolicola (strain 1448A / Race 6) (Pseudomonas syringae pv. phaseolicola (strain 1448A / Race 6)): fabA (Q48K61), fabZ (Q48F70)
- Pseudomonas syringae pv. syringae (strain B728a): fabA (Q4ZUV9), fabZ (Q4ZWR7)
- Pseudomonas syringae pv. tomato (strain ATCC BAA-871 / DC3000): fabA (Q883Y6), fabZ (Q886N2)
- Pseudothermotoga lettingae (strain ATCC BAA-301 / DSM 14385 / NBRC 107922 / TMO) (Thermotoga lettingae): fabZ (A8F4B1)
- Psychrobacter arcticus (strain DSM 17307 / VKM B-2377 / 273-4): fabZ (Q4FRI3)
- Psychromonas ingrahamii (strain DSM 17664 / CCUG 51855 / 37): fabZ (A1SYV2)
- Ralstonia nicotianae (strain ATCC BAA-1114 / GMI1000) (Ralstonia solanacearum): fabZ (Q8XZI0)
- Rattus norvegicus (Rat): Fasn (P12785)
- Rhizobium etli (strain ATCC 51251 / DSM 11541 / JCM 21823 / NBRC 15573 / CFN 42): fabZ (Q2K8X8)
- Rhizobium etli (strain CIAT 652): fabZ (B3PYQ1)
- Rhizobium johnstonii (strain DSM 114642 / LMG 32736 / 3841) (Rhizobium leguminosarum bv. viciae): fabZ (Q1MH45)
- Rhizobium leguminosarum bv. trifolii (strain WSM2304): fabZ (B5ZN92)
- Rhizobium meliloti (strain 1021) (Ensifer meliloti) (Sinorhizobium meliloti): fabA (Q92SV8), fabZ (Q92Q46)
- Rhizobium rhizogenes (strain K84 / ATCC BAA-868) (Agrobacterium radiobacter): fabA (B9JGS3), fabZ (B9JEX9)
- Rhizorhabdus wittichii (strain DSM 6014 / CCUG 31198 / JCM 15750 / NBRC 105917 / EY 4224 / RW1) (Sphingomonas wittichii): fabZ (A5V3H2)
- Rhodopseudomonas palustris (strain ATCC BAA-98 / CGA009): fabA (P61450), fabZ (P61454)
- Rhodopseudomonas palustris (strain BisA53): fabA (Q07V18), fabZ (Q07NI3)
- Rhodopseudomonas palustris (strain BisB18): fabA (Q21CG2), fabZ (Q215D9)
- Rhodopseudomonas palustris (strain BisB5): fabA (Q13EM9), fabZ (Q136B4)
- Rhodopseudomonas palustris (strain HaA2): fabA (Q2J2I6), fabZ (Q2IW90)
- Rhodopseudomonas palustris (strain TIE-1): fabA (B3QAA3), fabZ (B3Q7J4)
- Rhodospirillum rubrum (strain ATCC 11170 / ATH 1.1.1 / DSM 467 / LMG 4362 / NCIMB 8255 / S1): fabZ (Q2RTZ9)
- Rickettsia africae (strain ESF-5): fabZ (C3PM37)
- Rickettsia akari (strain Hartford): fabZ (A8GLS1)
- Rickettsia bellii (strain OSU 85-389): fabZ (A8GUZ3)
- Rickettsia bellii (strain RML369-C): fabZ (Q1RH95)
- Rickettsia canadensis (strain McKiel): fabZ (A8EX77)
- Rickettsia conorii (strain ATCC VR-613 / Malish 7): fabZ (Q92JQ8)
- Rickettsia felis (strain ATCC VR-1525 / URRWXCal2) (Rickettsia azadi): fabZ (Q4UNK0)
- Rickettsia massiliae (strain Mtu5): fabZ (A8F0C4)
- Rickettsia peacockii (strain Rustic): fabZ (C4K0C2)
- Rickettsia prowazekii (strain Madrid E): fabZ (Q9ZED4)
- Rickettsia rickettsii: fabZ (P32204)
- Rickettsia rickettsii (strain Iowa): fabZ (B0BVR4)
- Rickettsia rickettsii (strain Sheila Smith): fabZ (A8GQC9)
- Rickettsia typhi (strain ATCC VR-144 / Wilmington): fabZ (Q68XZ5)
- Roseiflexus castenholzii (strain DSM 13941 / HLO8): fabZ (A7NN83)
- Roseiflexus sp. (strain RS-1): fabZ (A5UXY2)
- Roseobacter denitrificans (strain ATCC 33942 / OCh 114) (Erythrobacter sp. (strain OCh 114)) (Roseobacter denitrificans): fabZ (Q166E7)
- Rubrobacter xylanophilus (strain DSM 9941 / JCM 11954 / NBRC 16129 / PRD-1): fabZ (Q1AW85)
- Ruegeria pomeroyi (strain ATCC 700808 / DSM 15171 / DSS-3) (Silicibacter pomeroyi): fabZ (Q5LSU4)
- Ruegeria sp. (strain TM1040) (Silicibacter sp.): fabZ (Q1GGS8)
- Ruminiclostridium cellulolyticum (strain ATCC 35319 / DSM 5812 / JCM 6584 / H10) (Clostridium cellulolyticum): fabZ (B8I063)
- Ruthia magnifica subsp. Calyptogena magnifica: fabZ (A1AWK0)
- Saccharomyces cerevisiae (strain ATCC 204508 / S288c) (Baker's yeast): FAS1 (P07149)
- Saccharophagus degradans (strain 2-40 / ATCC 43961 / DSM 17024): fabA (Q21M18), fabZ (Q21HI3)
- Salmonella agona (strain SL483): fabA (B5F1V1), fabZ (B5F8U1)
- Salmonella arizonae (strain ATCC BAA-731 / CDC346-86 / RSK2980): fabA (A9MHT5), fabZ (A9MPI1)
- Salmonella choleraesuis (strain SC-B67): fabA (Q57QT6), fabZ (Q57T28)
- Salmonella dublin (strain CT_02021853): fabA (B5FQZ7), fabZ (B5FJ27)
- Salmonella enteritidis PT4 (strain P125109): fabA (B5QZF7), fabZ (B5R419)
- Salmonella gallinarum (strain 287/91 / NCTC 13346): fabA (B5R6C0), fabZ (B5RHG5)
- Salmonella heidelberg (strain SL476): fabA (B4TDZ4), fabZ (B4TK55)
- Salmonella newport (strain SL254): fabA (B4T1Z7), fabZ (B4SV09)
- Salmonella paratyphi A (strain AKU_12601): fabA (B5BBL3), fabZ (B5BAN7)
- Salmonella paratyphi A (strain ATCC 9150 / SARB42): fabA (Q5PGD2), fabZ (Q5PD74)
- Salmonella paratyphi B (strain ATCC BAA-1250 / SPB7): fabA (A9N6X4), fabZ (A9N0T0)
- Salmonella paratyphi C (strain RKS4594): fabA (C0Q8D8), fabZ (C0Q6K3)
- Salmonella schwarzengrund (strain CVM19633): fabA (B4TSI0), fabZ (B4TYE0)
- Salmonella typhi: fabA (P64106), fabZ (P0A1I0)
- Salmonella typhimurium (strain LT2 / SGSC1412 / ATCC 700720): fabA (P64105), fabZ (P0A1H9)
- Schizosaccharomyces pombe (strain 972 / ATCC 24843) (Fission yeast): fas1 (Q9UUG0)
- Serratia proteamaculans (strain 568): fabA (A8GCL5)
- Shewanella amazonensis (strain ATCC BAA-1098 / SB2B): fabA (A1S606), fabZ (A1S4Q1)
- Shewanella baltica (strain OS155 / ATCC BAA-1091): fabA (A3D5P5), fabZ (A3D2L6)
- Shewanella baltica (strain OS185): fabA (A6WPK1), fabZ (A6WLB7)
- Shewanella baltica (strain OS195): fabA (A9L586), fabZ (A9KUL6)
- Shewanella baltica (strain OS223): fabA (B8E711), fabZ (B8E7Q5)
- Shewanella denitrificans (strain OS217 / ATCC BAA-1090 / DSM 15013): fabA (Q12LD1), fabZ (Q12NX6)
- Shewanella frigidimarina (strain NCIMB 400): fabA (Q07ZR8), fabZ (Q085D1)
- Shewanella halifaxensis (strain HAW-EB4): fabA (B0TIX2), fabZ (B0TP72)
- Shewanella loihica (strain ATCC BAA-1088 / PV-4): fabA (A3QDY5), fabZ (A3QG92)
- Shewanella oneidensis (strain ATCC 700550 / JCM 31522 / CIP 106686 / LMG 19005 / NCIMB 14063 / MR-1): fabA (Q8EFV9), fabZ (Q8EGG4)
- Shewanella pealeana (strain ATCC 700345 / ANG-SQ1): fabA (A8H3Y6), fabZ (A8H6K5)
- Shewanella piezotolerans (strain WP3 / JCM 13877): fabA (B8CPF2)
- Shewanella putrefaciens (strain CN-32 / ATCC BAA-453): fabA (A4Y5X9), fabZ (A4Y554)
- Shewanella sediminis (strain HAW-EB3): fabA (A8FW54), fabZ (A8FY31)
- Shewanella sp. (strain ANA-3): fabA (A0KVM1), fabZ (A0KZ12)
- Shewanella sp. (strain MR-4): fabA (Q0HJZ4), fabZ (Q0HGW6)
- Shewanella sp. (strain MR-7): fabA (Q0HW95), fabZ (Q0HT73)
- Shewanella sp. (strain W3-18-1): fabA (A1RKL7), fabZ (A1RLL6)
- Shewanella woodyi (strain ATCC 51908 / MS32): fabA (B1KDN5), fabZ (B1KNT2)
- Shigella boydii serotype 18 (strain CDC 3083-94 / BS512): fabA (B2TTU1), fabZ (B2U323)
- Shigella boydii serotype 4 (strain Sb227): fabA (Q31YL7), fabZ (Q325W0)
- Shigella dysenteriae serotype 1 (strain Sd197): fabA (Q32HV2), fabZ (Q32JS9)
- Shigella flexneri: fabA (P0A6Q5), fabZ (P0A6Q9)
- Shigella sonnei (strain Ss046): fabA (Q3Z3G7), fabZ (Q3Z5H8)
- Shouchella clausii (strain KSM-K16) (Alkalihalobacillus clausii): fabZ (Q5WB97)
- Sinorhizobium fredii (strain NBRC 101917 / NGR234): fabA (C3MC75), fabZ (C3MBR1)
- Sinorhizobium medicae (strain WSM419) (Ensifer medicae): fabA (A6UF38), fabZ (A6U8L1)
- Sodalis glossinidius (strain morsitans): fabA (Q2NU74), fabZ (Q2NRL8)
- Solanum lycopersicum (Tomato) (Lycopersicon esculentum): FERN (A0A3Q7HWE4)
- Solibacter usitatus (strain Ellin6076): fabZ (Q01T92)
- Sorangium cellulosum (strain So ce56) (Polyangium cellulosum (strain So ce56)): fabZ (A9GEI9)
- Sphingopyxis alaskensis (strain DSM 13593 / LMG 18877 / RB2256) (Sphingomonas alaskensis): fabZ (Q1GRR0)
- Staphylococcus aureus (strain COL): fabZ (Q5HEA1)
- Staphylococcus aureus (strain JH1): fabZ (A6U3I4)
- Staphylococcus aureus (strain JH9): fabZ (A5IUP4)
- Staphylococcus aureus (strain MRSA252): fabZ (Q6GEX6)
- Staphylococcus aureus (strain MSSA476): fabZ (Q6G7L1)
- Staphylococcus aureus (strain MW2): fabZ (P64109)
- Staphylococcus aureus (strain Mu3 / ATCC 700698): fabZ (A7X4T7)
- Staphylococcus aureus (strain Mu50 / ATCC 700699): fabZ (P64107)
- Staphylococcus aureus (strain N315): fabZ (P64108)
- Staphylococcus aureus (strain NCTC 8325 / PS 47): fabZ (Q2FWF5)
- Staphylococcus aureus (strain Newman): fabZ (A6QIU3)
- Staphylococcus aureus (strain USA300 / TCH1516): fabZ (A8Z4Z7)
- Staphylococcus aureus (strain USA300): fabZ (Q2FF28)
- Staphylococcus aureus (strain bovine RF122 / ET3-1): fabZ (Q2YUK5)
- Staphylococcus carnosus (strain TM300): fabZ (B9DMG5)
- Staphylococcus epidermidis (strain ATCC 12228 / FDA PCI 1200): fabZ (Q8CNJ9)
- Staphylococcus epidermidis (strain ATCC 35984 / DSM 28319 / BCRC 17069 / CCUG 31568 / BM 3577 / RP62A): fabZ (Q5HMC3)
- Staphylococcus haemolyticus (strain JCSC1435): fabZ (Q4L7Y0)
- Staphylococcus saprophyticus subsp. saprophyticus (strain ATCC 15305 / DSM 20229 / NCIMB 8711 / NCTC 7292 / S-41): fabZ (Q49Z46)
- Stenotrophomonas maltophilia (strain K279a): fabA (B2FLR1)
- Stenotrophomonas maltophilia (strain R551-3): fabA (B4SIF4)
- Streptococcus agalactiae serotype III (strain NEM316): fabZ (Q8E720)
- Streptococcus agalactiae serotype Ia (strain ATCC 27591 / A909 / CDC SS700): fabZ (Q3K331)
- Streptococcus agalactiae serotype V (strain ATCC BAA-611 / 2603 V/R): fabZ (Q8E1K3)
- Streptococcus equi subsp. equi (strain 4047): fabZ (C0M854)
- Streptococcus equi subsp. zooepidemicus (strain H70): fabZ (C0ME11)
- Streptococcus equi subsp. zooepidemicus (strain MGCS10565): fabZ (B4U1C0)
- Streptococcus gordonii (strain Challis / ATCC 35105 / BCRC 15272 / CH1 / DL1 / V288): fabZ (A8AYV7)
- Streptococcus mutans serotype c (strain ATCC 700610 / UA159): fabZ (Q8DSN8)
- Streptococcus pneumoniae (strain 70585): fabZ (C1C5G1)
- Streptococcus pneumoniae (strain ATCC 700669 / Spain 23F-1): fabZ (B8ZLJ0)
- Streptococcus pneumoniae (strain ATCC BAA-255 / R6): fabZ (P59202)
- Streptococcus pneumoniae (strain CGSP14): fabZ (B2ILW9)
- Streptococcus pneumoniae (strain Hungary19A-6): fabZ (B1I9L8)
- Streptococcus pneumoniae (strain JJA): fabZ (C1CCI9)
- Streptococcus pneumoniae (strain P1031): fabZ (C1CIS5)
- Streptococcus pneumoniae (strain Taiwan19F-14): fabZ (C1CPT4)
- Streptococcus pneumoniae serotype 19F (strain G54): fabZ (B5E1N7)
- Streptococcus pneumoniae serotype 2 (strain D39 / NCTC 7466): fabZ (Q04M51)
- Streptococcus pneumoniae serotype 4 (strain ATCC BAA-334 / TIGR4): fabZ (P59201)
- Streptococcus pyogenes serotype M1: fabZ (P64110)
- Streptococcus pyogenes serotype M12 (strain MGAS2096): fabZ (Q1JA95)
- Streptococcus pyogenes serotype M12 (strain MGAS9429): fabZ (Q1JKE7)
- Streptococcus pyogenes serotype M18 (strain MGAS8232): fabZ (P64111)
- Streptococcus pyogenes serotype M28 (strain MGAS6180): fabZ (Q48RS4)
- Streptococcus pyogenes serotype M3 (strain ATCC BAA-595 / MGAS315): fabZ (P0DB02)
- Streptococcus pyogenes serotype M3 (strain SSI-1): fabZ (P0DB03)
- Streptococcus pyogenes serotype M4 (strain MGAS10750): fabZ (Q1J590)
- Streptococcus pyogenes serotype M49 (strain NZ131): fabZ (B5XHX8)
- Streptococcus pyogenes serotype M5 (strain Manfredo): fabZ (A2RCX7)
- Streptococcus pyogenes serotype M6 (strain ATCC BAA-946 / MGAS10394): fabZ (Q5XAE7)
- Streptococcus sanguinis (strain SK36): fabZ (A3CQ53)
- Streptococcus suis (strain 98HAH33): fabZ (A4W3M3)
- Streptococcus thermophilus (strain ATCC BAA-250 / LMG 18311): fabZ (Q5M5R4)
- Streptococcus thermophilus (strain ATCC BAA-491 / LMD-9): fabZ (Q03M48)
- Streptococcus thermophilus (strain CNRZ 1066): fabZ (Q5M177)
- Streptococcus uberis (strain ATCC BAA-854 / 0140J): fabZ (B9DVE2)
- Stutzerimonas stutzeri (strain A1501) (Pseudomonas stutzeri): fabA (A4VKR6), fabZ (A4VJT2)
- Sulfurimonas denitrificans (strain ATCC 33889 / DSM 1251) (Thiomicrospira denitrificans (strain ATCC 33889 / DSM 1251)): fabZ (Q30QJ2)
- Sulfurovum sp. (strain NBC37-1): fabZ (A6Q9A8)
- Symbiobacterium thermophilum (strain DSM 24528 / JCM 14929 / IAM 14863 / T): fabZ (Q67T91)
- Synechococcus elongatus (strain ATCC 33912 / PCC 7942 / FACHB-805) (Anacystis nidulans R2): fabZ (Q31PQ9)
- Synechococcus sp. (strain ATCC 27144 / PCC 6301 / SAUG 1402/1) (Anacystis nidulans): fabZ (Q5N4G7)
- Synechococcus sp. (strain CC9311): fabZ (Q0I811)
- Synechococcus sp. (strain CC9605): fabZ (Q3AHS6)
- Synechococcus sp. (strain CC9902): fabZ (Q3AZF3)
- Synechococcus sp. (strain JA-2-3B'a(2-13)) (Cyanobacteria bacterium Yellowstone B-Prime): fabZ (Q2JI59)
- Synechococcus sp. (strain JA-3-3Ab) (Cyanobacteria bacterium Yellowstone A-Prime): fabZ (Q2JTA0)
- Synechococcus sp. (strain RCC307): fabZ (A5GV11)
- Synechococcus sp. (strain WH7803): fabZ (A5GN68)
- Synechocystis sp. (strain ATCC 27184 / PCC 6803 / Kazusa): fabZ (P73848)
- Syntrophobacter fumaroxidans (strain DSM 10017 / MPOB): fabZ (A0LPR6)
- Syntrophomonas wolfei subsp. wolfei (strain DSM 2245B / Goettingen): fabZ (Q0AVV9)
- Syntrophotalea carbinolica (strain DSM 2380 / NBRC 103641 / GraBd1) (Pelobacter carbinolicus): fabZ (Q3A554)
- Teredinibacter turnerae (strain ATCC 39867 / T7901): fabA (C5BQA1), fabZ (C5BQG6)
- Thermoanaerobacter pseudethanolicus (strain ATCC 33223 / 39E) (Clostridium thermohydrosulfuricum): fabZ (B0K7E6)
- Thermoanaerobacter sp. (strain X514): fabZ (B0K1H6)
- Thermomicrobium roseum (strain ATCC 27502 / DSM 5159 / P-2): fabZ (B9KYV7)
- Thermosynechococcus vestitus (strain NIES-2133 / IAM M-273 / BP-1): fabZ (Q8DI01)
- Thermotoga maritima (strain ATCC 43589 / DSM 3109 / JCM 10099 / NBRC 100826 / MSB8): fabZ (Q9WZQ8)
- Thermotoga neapolitana (strain ATCC 49049 / DSM 4359 / NBRC 107923 / NS-E): fabZ (B9KAH0)
- Thermotoga petrophila (strain ATCC BAA-488 / DSM 13995 / JCM 10881 / RKU-1): fabZ (A5IIY3)
- Thermotoga sp. (strain RQ2): fabZ (B1LCM9)
- Thermus thermophilus (strain ATCC 27634 / DSM 579 / HB8): fabZ (Q5SHB5)
- Thermus thermophilus (strain ATCC BAA-163 / DSM 7039 / HB27): fabZ (Q72HM3)
- Thioalkalivibrio sulfidiphilus (strain HL-EbGR7): fabZ (B8GQ61)
- Thiobacillus denitrificans (strain ATCC 25259 / T1): fabZ (Q3SKN0)
- Tolumonas auensis (strain DSM 9187 / NBRC 110442 / TA 4): fabZ (C4L853)
- Trichormus variabilis (strain ATCC 29413 / PCC 7937) (Anabaena variabilis): fabZ (Q3MH14)
- Variovorax paradoxus (strain S110): fabZ (C5CKT1)
- Verminephrobacter eiseniae (strain EF01-2): fabZ (A1WHV3)
- Vesicomyosocius okutanii subsp. Calyptogena okutanii (strain HA): fabZ (A5CWN9)
- Vibrio atlanticus (strain LGP32) (Vibrio splendidus (strain Mel32)): fabZ (B7VIQ7)
- Vibrio campbellii (strain ATCC BAA-1116): fabA (A7N0M3), fabZ (A7MY04)
- Vibrio cholerae serotype O1 (strain ATCC 39315 / El Tor Inaba N16961): fabA (Q9KS00), fabZ (Q9KPW3)
- Vibrio cholerae serotype O1 (strain ATCC 39541 / Classical Ogawa 395 / O395): fabA (A5F850), fabZ (A5F629)
- Vibrio cholerae serotype O1 (strain M66-2): fabA (C3LMG6), fabZ (C3LQ21)
- Vibrio parahaemolyticus serotype O3:K6 (strain RIMD 2210633): fabA (Q87PC5), fabZ (Q87ME8)
- Vibrio vulnificus (strain CMCP6): fabA (Q8D9H3), fabZ (Q8DBF0)
- Vibrio vulnificus (strain YJ016): fabA (Q7M7J5), fabZ (Q7M7J1)
- Wigglesworthia glossinidia brevipalpis: fabA (Q8D2Q4)
- Wolbachia pipientis subsp. Culex pipiens (strain wPip): fabZ (B3CMM1)
- Wolbachia pipientis wMel: fabZ (P61455)
- Wolbachia sp. subsp. Brugia malayi (strain TRS): fabZ (Q5GTN0)
- Wolbachia sp. subsp. Drosophila simulans (strain wRi): fabZ (C0R4H1)
- Wolinella succinogenes (strain ATCC 29543 / DSM 1740 / CCUG 13145 / JCM 31913 / LMG 7466 / NCTC 11488 / FDC 602W) (Vibrio succinogenes): fabZ (Q7MAS2)
- Xanthomonas campestris pv. campestris (strain 8004): fabA (Q4UQI1), fabZ (Q4USP9)
- Xanthomonas campestris pv. campestris (strain ATCC 33913 / DSM 3586 / NCPPB 528 / LMG 568 / P 25): fabA (Q8PCW9), fabZ (Q8PAW4)
- Xanthomonas campestris pv. campestris (strain B100): fabA (B0RVP4), fabZ (B0RW77)
- Xanthomonas citri pv. citri (strain 306): fabA (Q8PGJ2), fabZ (Q8PML6)
- Xanthomonas euvesicatoria pv. vesicatoria (strain 85-10) (Xanthomonas campestris pv. vesicatoria): fabA (Q3BP41), fabZ (Q3BVL5)
- Xanthomonas oryzae pv. oryzae (strain KACC10331 / KXO85): fabA (Q5H4V4), fabZ (Q5H1F1)
- Xanthomonas oryzae pv. oryzae (strain MAFF 311018): fabA (Q2P7N0), fabZ (Q2P4B6)
- Xanthomonas oryzae pv. oryzae (strain PXO99A): fabZ (B2SR10)
- Xylella fastidiosa (strain 9a5c): fabA (Q9PFT5), fabZ (Q9PEI4)
- Xylella fastidiosa (strain M12): fabA (B0U452), fabZ (B0U238)
- Xylella fastidiosa (strain M23): fabA (B2I7H0), fabZ (B2I7P0)
- Xylella fastidiosa (strain Temecula1 / ATCC 700964): fabA (Q87B86), fabZ (Q87EI3)
- Yarrowia lipolytica (strain CLIB 122 / E 150) (Yeast) (Candida lipolytica): FAS1 (P34229)
- Yersinia enterocolitica: fabZ (P32205)
- Yersinia enterocolitica serotype O:8 / biotype 1B (strain NCTC 13174 / 8081): fabA (A1JMS5), fabZ (A1JP70)
- Yersinia pestis: fabA (Q8ZG80), fabZ (Q8ZH57)
- Yersinia pestis (strain Pestoides F): fabZ (A4TL80)
- Yersinia pestis bv. Antiqua (strain Angola): fabA (A9R7H1), fabZ (A9R385)
- Yersinia pestis bv. Antiqua (strain Antiqua): fabA (Q1CA31), fabZ (Q1CAM3)
- Yersinia pestis bv. Antiqua (strain Nepal516): fabA (Q1CGK4), fabZ (Q1CFF8)
- Yersinia pseudotuberculosis serotype I (strain IP32953): fabA (Q66CF3), fabZ (Q667K0)
- Yersinia pseudotuberculosis serotype IB (strain PB1/+): fabZ (B2JZ23)
- Yersinia pseudotuberculosis serotype O:1b (strain IP 31758): fabA (A7FJT3), fabZ (A7FFI0)
- Yersinia pseudotuberculosis serotype O:3 (strain YPIII): fabZ (B1JQH1)
- Zymomonas mobilis subsp. mobilis (strain ATCC 31821 / ZM4 / CP4): fabZ (Q9X5F5)
